PI4K2A: pathway-derived functional interactions
Reactome functional interaction network. Organism: Homo sapiens.

- PI4K2A is acted on by [activation] DVL1, DVL2, DVL3, FZD5, LRP6, WNT3A.